Organism: Homo sapiens

Complexes listed under this subunit:
[this subunit] x2 [PDB; PDB:7wgr]
[this subunit] x2, TCAIM [PDB; PDB:8i0k]

Subunit: OGDH